Regulation of lysosome position by ubiquitination of ARL8B by RNF167 (Human)
Organism: Homo sapiens
Type: Gene Ontology causal activity model
Gene products: ARL8B, RNF167

Activities in causal order:
1. ubiquitin protein ligase activity, enabled by RNF167 [direct assay: PMID 27808481]
   input: ARL8B [PMID 27808481]
   occurs in: lysosomal membrane [PMID 27808481]
   part of: ubiquitin-dependent protein catabolic process (part of lysosome localization) [PMID 27808481]
   directly negatively regulates (-) step 2 (ARL8B G protein activity) [direct assay: PMID 27808481]
2. G protein activity, enabled by ARL8B [direct assay: PMID 16537643]
   occurs in: lysosomal membrane [PMID 27808481]
   part of: lysosome localization [PMID 16537643]